Candidate Homo sapiens genes, from OCR of the figure and alias matching: IRS1, IGF1, MTOR, BAX

Caption: Potential cellular targets for metformin that affect healthspan and lifespan. The figure depicts how metformin may affect cell aging and indicates a potential action in the gut where, prior to absorption, merformin modulates the microbiome as well as enhances release of glucagon-like factor 1 (GLP-1). Important links are also indicated to the insulin (IRS: Insulin Receptor Substrate) and insulin-like growth factor-1 (IGF-1) signaling pathways as well as to tumor suppressors including p53, and inflammation and cytokine signaling. (PI3K: Phosphatidylinositol 3-kinase); (AKT: protein kinase B); (FOXO: Forkhead Box O3); (SIRT1: NAD-dependent deacetylase sirtuin-1); (Bax: Bcl-2-associated X protein). As a result of metformin moderating the cellular signaling pathways mediated by insulin, IGF-1, and cytokines, both, healthspan and lifespan are increased. Metformin also, inhibits the inflammatory pathway and increases AMPK activation, which inhibits mTOR, a primary target for cell aging modulation. Inflammation, apoptosis, autophagy, cell survival, and protein synthesis are all affected by these mechanisms and are all linked to accelerated aging.
Paper: A Critical Review of the Evidence That Metformin Is a Putative Anti-Aging Drug That Enhances Healthspan and Extends Lifespan. Ibrahim Mohammed, et al. Front Endocrinol (Lausanne). 2021;12:718942. PMC8374068, F3
Pathway figure: Critical Review of the Evidence That Metformin Is a Putative Anti-Aging Drug That Enhances Healthspan and Extends Lifespan
